Copper
Corbicula fluminea, Comparative Toxicogenomics Database, MeSH D003300

Copper results in increased expression of protein:
- ABCB1 (PMID 15084411)

Copper results in decreased expression of mRNA:
- CAT (PMID 20549629)

Copper affects the expression of mRNA:
- GSTP1 (PMID 20549629)

Interactions in context:
- [Copper co-treated with Cadmium] affects the expression of CAT mRNA (PMID 20549629)
- [Copper co-treated with Cadmium] affects the expression of GSTP1 mRNA (PMID 20549629)
